Novel Wnt/Beta-catenin signaling gene signature for progression and metastasis of gastric cancer
A novel Wnt/β-catenin signaling gene signature for progression and metastasis of gastric cancer. JIA CHEN, et al. Oncol Res. 2025;33(5). PMC12035655, F10

AEBP1 workflow diagram. The upstream CPZ (Carboxypeptidase Z) transcription factor AEBP1 (Adipocyte enhancer-binding protein 1) and downstream Wnt signaling pathway transcription factor TCF3 (Transcription factor 3) synergistically interact in the nucleus to enhance the expression of genes co-expressed with CPZ and those associated with the Wnt signaling pathway, including WNT2/FZD2 (Wnt family member 2/Frizzled class receptor 2) and VIM (Vimentin), an epithelial-mesenchymal transition marker. This process facilitates invasion, migration, and malignant metastasis of GC

Possible Homo sapiens genes, matched automatically to the figure's text: AEBP1, CTNNB1, TCF3, FZD2, VIM, CPZ
